24,25-dihydrolanosterol + 3 reduced [NADPH--hemoprotein reductase] + 3 O2 = 4,4-dimethyl-8,14-cholestadien-3beta-ol + formate + 3 oxidized [NADPH--hemoprotein reductase] + 4 H2O + 4 H(+)
Rhea reaction RHEA:45960

Left side:
- 24,25-dihydrolanosterol: CHEBI:28113; formula C30H52O, charge 0; SMILES CC(C)CCC[C@@H](C)[C@H]1CC[C@@]2(C)C3=C(CC[C@]12C)[C@@]1(C)CC[C@H](O)C(C)(C)[C@@H]1CC3
- 3 x reduced [NADPH--hemoprotein reductase]: GENERIC:11964; reactive part FMNH2 (CHEBI:57618)
- 3 x O2 [dioxygen]: CHEBI:15379; formula O2, charge 0; SMILES O=O
Right side:
- 4,4-dimethyl-8,14-cholestadien-3beta-ol [4,4-dimethyl-8,14-cholestadien-3β-ol]: CHEBI:78904; formula C29H48O, charge 0; SMILES CC(C)CCC[C@@H](C)[C@H]1CC=C2C3=C(CC[C@@]21C)[C@@]1(C)CC[C@H](O)C(C)(C)[C@@H]1CC3
- formate: CHEBI:15740; formula CHO2, charge -1; SMILES O=C[O-]
- 3 x oxidized [NADPH--hemoprotein reductase]: GENERIC:11965; reactive part FMN (CHEBI:58210)
- 4 x H2O [water]: CHEBI:15377; formula H2O, charge 0; SMILES O
- 4 x H(+) [hydron]: CHEBI:15378; formula H, charge 1; SMILES [H+]
Reaction SMILES (left to right): [H][C@@]12CCC3=C(CC[C@@]4(C)[C@@]3(C)CC[C@]4([H])[C@H](C)CCCC(C)C)[C@@]1(C)CC[C@H](O)C2(C)C.CC1=C(C)C=C2C(=C1)NC1=C(NC(=O)NC1=O)N2C[C@H](O)[C@H](O)[C@H](O)COP(=O)([O-])[O-].CC1=C(C)C=C2C(=C1)NC1=C(NC(=O)NC1=O)N2C[C@H](O)[C@H](O)[C@H](O)COP(=O)([O-])[O-].CC1=C(C)C=C2C(=C1)NC1=C(NC(=O)NC1=O)N2C[C@H](O)[C@H](O)[C@H](O)COP(=O)([O-])[O-].O=O.O=O.O=O>>[H][C@@]12CC/C3=C(/CC[C@@]4(C)C3=CC[C@]4([H])[C@H](C)CCCC(C)C)[C@@]1(C)CC[C@H](O)C2(C)C.[H]C(=O)[O-].CC1=C(C)C=C2C(=C1)/N=C1/C(=O)[N-]C(=O)N=C1N2C[C@H](O)[C@H](O)[C@H](O)COP(=O)([O-])[O-].CC1=C(C)C=C2C(=C1)/N=C1/C(=O)[N-]C(=O)N=C1N2C[C@H](O)[C@H](O)[C@H](O)COP(=O)([O-])[O-].CC1=C(C)C=C2C(=C1)/N=C1/C(=O)[N-]C(=O)N=C1N2C[C@H](O)[C@H](O)[C@H](O)COP(=O)([O-])[O-].[H]O[H].[H]O[H].[H]O[H].[H]O[H].[H+].[H+].[H+].[H+]
Status: approved, chemically balanced.
Gene Ontology function: GO:0008398 sterol 14-demethylase activity
Comment: Multi-step reaction: RHEA:75079 + RHEA:75087 + RHEA:75083
Specific form of: a 14alpha-methyl steroid + 3 reduced [NADPH--hemoprotein reductase] + 3 O2 = a Delta(14) steroid + formate + 3 oxidized [NADPH--hemoprotein reductase] + 4 H2O + 4 H(+) (RHEA:54028)

Enzymes curated in Swiss-Prot (8 proteins, 8 organisms):
- Homo sapiens (Human): CYP51A1, Lanosterol 14-alpha demethylase (Q16850; physiological direction left-to-right; experimental; PMID:8619637, PMID:9559662)
- Mus musculus (Mouse): Cyp51a1, Lanosterol 14-alpha demethylase (Q8K0C4; physiological direction left-to-right; experimental; PMID:21705796)
- Rattus norvegicus (Rat): Cyp51a1, Lanosterol 14-alpha demethylase (Q64654; physiological direction left-to-right; experimental; PMID:10544287, PMID:1872829, PMID:3782148, PMID:7665087)
- Bos taurus (Bovine): CYP51A1, Lanosterol 14-alpha demethylase (Q4PJW3; physiological direction left-to-right; by similarity)
- Danio rerio (Zebrafish) (Brachydanio rerio): cyp51, Lanosterol 14-alpha demethylase (Q1JPY5; physiological direction left-to-right; by similarity)
- Macaca fascicularis (Crab-eating macaque) (Cynomolgus monkey): CYP51A1, Lanosterol 14-alpha demethylase (Q4R8S6; physiological direction left-to-right; by similarity)
- Pongo abelii (Sumatran orangutan) (Pongo pygmaeus abelii): CYP51A1, Lanosterol 14-alpha demethylase (Q5RE72; physiological direction left-to-right; by similarity)
- Sus scrofa (Pig): CYP51A1, Lanosterol 14-alpha demethylase (O46420; physiological direction left-to-right; by similarity)

Literature: PMID:23583456, PMID:10544287, PMID:5804656, PMID:8619637, PMID:25646, PMID:7665087
